# Respiratory chain complex I (holoenzyme), mitochondrial 2

Organism: Homo sapiens

## Subunits
NADH-ubiquinone oxidoreductase chain 1 (MT-ND1, UniProt P03886), EC 1.6.5.3. Core subunit of the mitochondrial membrane respiratory chain NADH dehydrogenase (Complex I) that is believed to belong to the minimal assembly required for catalysis. Complex I functions in the transfer of electrons from NADH to the respiratory chain. The immediate electron acceptor for the enzyme is believed to be ubiquinone (By similarity).
NADH dehydrogenase [ubiquinone] 1 alpha subcomplex subunit 2 (NDUFA2, UniProt O43678). Accessory subunit of the mitochondrial membrane respiratory chain NADH dehydrogenase (Complex I), that is believed not to be involved in catalysis. Complex I functions in the transfer of electrons from NADH to the respiratory chain. The immediate electron acceptor for the enzyme is believed to be ubiquinone
NADH dehydrogenase [ubiquinone] 1 alpha subcomplex subunit 6 (NDUFA6, UniProt P56556). Accessory subunit of the mitochondrial membrane respiratory chain NADH dehydrogenase (Complex I), that is believed to be not involved in catalysis. Complex I functions in the transfer of electrons from NADH to the respiratory chain. The immediate electron acceptor for the enzyme is believed to be ubiquinone
NADH dehydrogenase [ubiquinone] 1 alpha subcomplex subunit 9, mitochondrial (NDUFA9, UniProt Q16795). Accessory subunit of the mitochondrial membrane respiratory chain NADH dehydrogenase (Complex I), that is believed not to be involved in catalysis. Complex I functions in the transfer of electrons from NADH to the respiratory chain. The immediate electron acceptor for the enzyme is believed to be ubiquinone
NADH dehydrogenase [ubiquinone] 1 beta subcomplex subunit 6 (NDUFB6, UniProt O95139). Accessory subunit of the mitochondrial membrane respiratory chain NADH dehydrogenase (Complex I), that is believed not to be involved in catalysis. Complex I functions in the transfer of electrons from NADH to the respiratory chain. The immediate electron acceptor for the enzyme is believed to be ubiquinone
NADH dehydrogenase [ubiquinone] iron-sulfur protein 2, mitochondrial (NDUFS2, UniProt O75306), EC 1.6.5.3; 1.6.99.3. Core subunit of the mitochondrial membrane respiratory chain NADH dehydrogenase (Complex I) that is believed to belong to the minimal assembly required for catalysis. Complex I functions in the transfer of electrons from NADH to the respiratory chain. The immediate electron acceptor for the enzyme is believed to be ubiquinone (By similarity).
NADH dehydrogenase [ubiquinone] iron-sulfur protein 3, mitochondrial (NDUFS3, UniProt O75489), EC 1.6.5.3; 1.6.99.3. Core subunit of the mitochondrial membrane respiratory chain NADH dehydrogenase (Complex I) that is believed to belong to the minimal assembly required for catalysis. Complex I functions in the transfer of electrons from NADH to the respiratory chain. The immediate electron acceptor for the enzyme is believed to be ubiquinone (By similarity).
NADH dehydrogenase [ubiquinone] iron-sulfur protein 4, mitochondrial (NDUFS4, UniProt O43181). Accessory subunit of the mitochondrial membrane respiratory chain NADH dehydrogenase (Complex I), that is believed not to be involved in catalysis. Complex I functions in the transfer of electrons from NADH to the respiratory chain. The immediate electron acceptor for the enzyme is believed to be ubiquinone
NADH dehydrogenase [ubiquinone] iron-sulfur protein 5 (NDUFS5, UniProt O43920). Accessory subunit of the mitochondrial membrane respiratory chain NADH dehydrogenase (Complex I), that is believed not to be involved in catalysis. Complex I functions in the transfer of electrons from NADH to the respiratory chain. The immediate electron acceptor for the enzyme is believed to be ubiquinone
NADH dehydrogenase [ubiquinone] iron-sulfur protein 7, mitochondrial (NDUFS7, UniProt O75251), EC 1.6.5.3; 1.6.99.3. Core subunit of the mitochondrial membrane respiratory chain NADH dehydrogenase (Complex I) that is believed to belong to the minimal assembly required for catalysis. Complex I functions in the transfer of electrons from NADH to the respiratory chain. The immediate electron acceptor for the enzyme is believed to be ubiquinone (By similarity).
NADH dehydrogenase [ubiquinone] flavoprotein 2, mitochondrial (NDUFV2, UniProt P19404), EC 1.6.5.3; 1.6.99.3. Core subunit of the mitochondrial membrane respiratory chain NADH dehydrogenase (Complex I) that is believed to belong to the minimal assembly required for catalysis. Complex I functions in the transfer of electrons from NADH to the respiratory chain. The immediate electron acceptor for the enzyme is believed to be ubiquinone (By similarity).